4-nitrotoluene degradation I

Source: MetaCyc pathway diagram

Identifier: P421-PWY

Processes:
1. O2 + 4-nitrobenzyl alcohol => 4-nitrobenzaldehyde + hydrogen peroxide
   catalysed by: NtnD
2. H2O + 4-nitrobenzaldehyde + NAD+ => 2 H+ + NADH + 4-nitrobenzoate
   catalysed by: NtnC
3. 4-nitrotoluene + 2 H+ + O2 + 2 a reduced ferredoxin [iron-sulfur] cluster => 2 an oxidized ferredoxin [iron-sulfur] cluster + H2O + 4-nitrobenzyl alcohol
   catalysed by: NtnM
